Relations of Homo sapiens LINC02065 in Comparative Toxicogenomics Database, through Pathway Commons

LINC02065 is affected by aristolochic acid A [PMID 33212167].